Kdo8N transfer to lipid IVA (MetaCyc pathway; reactions matched in BKMS-react)

1. CMP-8-amino-3,8-dideoxy-alpha-D-manno-octulosonate + lipid IVA (E. coli) = alpha-Kdo8N-(2rarr6)-lipid IVA + CMP + H+
   enzyme:  (EC 2.4.99)
   note: natural substrates
   ids: MetaCyc RXN-16749
2. alpha-Kdo8N-(2rarr6)-lipid IVA + ATP = 4-O-phospho-alpha-Kdo8N-(2rarr6)-lipid IVA + ADP + H+
   enzyme: 3-deoxy-D-manno-octulosonic acid kinase (EC 2.7.1.166)
   note: natural substrates
   ids: MetaCyc RXN-16750
Gene names in square brackets are Swiss-Prot proteins with that EC number.